MNXR199861: reaction in the MetaNetX namespace

Reaction: acetyl-CoA (MNXM1104266) + a mannosylerythritol lipid B (MNXM1562770) = a mannosylerythritol lipid A (MNXM1562769) + CoA (MNXM727276)
Mass and charge balanced.
Compounds:
- acetyl-CoA (MNXM1104266; chebi:57288), C23H34N7O17P3S, charge -4, SMILES CC(=O)SCCNC(=O)CCNC(=O)[C@H](O)C(C)(C)COP(=O)([O-])OP(=O)([O-])OC[C@H]1O[C@@H](N2C=NC3=C2N=CN=C3N)[C@H](O)[C@@H]1OP(=O)([O-])[O-]
- a mannosylerythritol lipid B (MNXM1562770; metacycM:CPD-25641), C14H20O12*2, charge 0, SMILES [*]C(=O)OC1[C@H](O)[C@@H](COC(C)=O)O[C@@H](OC[C@H](O)[C@H](O)CO)[C@H]1OC([*])=O
- a mannosylerythritol lipid A (MNXM1562769; metacycM:CPD-25640), C16H22O13*2, charge 0, SMILES [*]C(=O)OC1[C@H](OC([*])=O)[C@H](OC[C@H](O)[C@H](O)CO)O[C@H](COC(C)=O)[C@H]1OC(C)=O
- CoA (MNXM727276; chebi:57287), C21H32N7O16P3S, charge -4, SMILES CC(C)(COP(=O)([O-])OP(=O)([O-])OC[C@H]1O[C@@H](N2C=NC3=C2N=CN=C3N)[C@H](O)[C@@H]1OP(=O)([O-])[O-])[C@@H](O)C(=O)NCCC(=O)NCCS
EC numbers: 2.3.1

The same reaction in each source database:
- MetaCyc RXN-23186: acetyl-CoA + a mannosylerythritol lipid B => a mannosylerythritol lipid A + coenzyme A
